# chalcone reductase
KEGG ortholog K08243
Symbol: CHR

[Reactions catalysed]
- p-Coumaroyl-CoA + 3 Malonyl-CoA + NADPH + H+ <=> Isoliquiritigenin + 4 CoA + 3 CO2 + NADP+ + H2O (R06568)

[Pathways]
- Flavonoid biosynthesis (map00941)
- Metabolic pathways (map01100)
- Biosynthesis of secondary metabolites (map01110)

[Modules]
- Flavanone biosynthesis, p-coumaroyl-CoA => liquiritigenin (M00940)

[References]
- Welle R et al. Induced plant responses to pathogen attack. Analysis and heterologous expression of the key enzyme in the biosynthesis of phytoalexins in soybean (Glycine max L. Merr. cv. Harosoy 63). Eur J Biochem 196:423-30 (1991) PMID:1840523
- Mameda R et al. Involvement of chalcone reductase in the soybean isoflavone metabolon: identification of GmCHR5, which interacts with 2-hydroxyisoflavanone synthase. Plant J 96:56-74 (2018) PMID:29979476
